EC 3.4.13.19: membrane dipeptidase (BRENDA) (part 2 of 2)
Reaction: hydrolysis of dipeptides

Protein in Rattus norvegicus: studied in [Kozak 1982, Adachi 1992, McIntyre 1982, Eriyamremu 2005, Iiizumi 2007]
Substrates and products in Rattus norvegicus: Ala-Ala + H2O -> Ala + Ala [Kozak 1982]; Ala-Met + H2O -> Ala + Met [Kozak 1982]; Gly-Ala + H2O -> Gly + Ala (L-Ala and D-Ala) [Kozak 1982]; Gly-Gly + H2O -> Gly + Gly [Kozak 1982]; L-Ala-Gly + H2O -> L-Ala + Gly [Kozak 1982]; L-cystinyl-bis-Gly + H2O -> L-Cys + Gly-Gly [Kozak 1982]; L-cystinyl-bis-glycine + H2O -> ? [Kozak 1982, McIntyre 1982]; Lys-Gly + H2O -> Lys + Gly [Kozak 1982]; Met-Met + H2O -> Met + Met [Kozak 1982]; no hydrolysis of L-Asp-Gly [Kozak 1982]; no hydrolysis of proline-containing peptides [Kozak 1982]; no hydrolysis of glutathione [Kozak 1982]; no hydrolysis of L-Val-Gly [Kozak 1982]; no hydrolysis of D-Ala-Gly [Kozak 1982]; L-cystinyl-bis-glycine + H2O -> L-Cys + Gly-Gly [McIntyre 1982]
Metals and ions in Rattus norvegicus: Zinc (enzyme contains about 2 Zn per subunit) [Kozak 1982]
Inhibitors (-) in Rattus norvegicus: 1,10-phenanthroline (ZnSO4 restores activity) [Kozak 1982]; DTT [Kozak 1982]; thiol compounds [Kozak 1982]; bestatin (no inhibition) [McIntyre 1982]; Cystinyl-bis-glycine (inhibition above 0.2 mM, substrate below) [McIntyre 1982]
KM in Rattus norvegicus: 0.6 mM for L-cystinyl-bis-Gly [Kozak 1982]; 0.8 mM for L-Ala-Gly [Kozak 1982]; 0.65 mM for L-Cystinyl-bis-glycine [McIntyre 1982]
Specific activity in Rattus norvegicus: 624 µmol/min/mg [McIntyre 1982]
Localisation in Rattus norvegicus: microvillus [Kozak 1982]; membrane [McIntyre 1982]
Source tissue in Rattus norvegicus: kidney [Kozak 1982, Adachi 1992]; intestine (of animals orally exposed to different doses of cadmium for one month. Activity of enzyme as well as carboxypeptidase A and Na+/K+ ATPase in the mucosa of the proximal end of the small intestine are dose-dependently reduced after exposure. In the distal small intestine, enzyme activities are almost restored) [Eriyamremu 2005]; duodenum [Iiizumi 2007]; ileum [Iiizumi 2007]; jejunum [Iiizumi 2007]; small intestine [Iiizumi 2007]
Post-translational modification in Rattus norvegicus: glycoprotein [McIntyre 1982]
Subunits in Rattus norvegicus: dimer (2 * 50000, SDS-PAGE) [Kozak 1982]; dimer (2 * 49500, SDS-PAGE) [McIntyre 1982]
Molecular weight in Rattus norvegicus: 50000 Da (2 * 50000, SDS-PAGE) [Kozak 1982]; 105000 Da (gel filtration) [Kozak 1982]; primary structure [Adachi 1992]; 49500 Da (2 * 49500, SDS-PAGE) [McIntyre 1982]; 95300 Da (sedimentation equilibrium analysis) [McIntyre 1982]; 64680 Da (LTQ mass spectrometry) [Iiizumi 2007]
pI in Rattus norvegicus: 5.4 (isoelectric focusing) [Iiizumi 2007]
Application in Rattus norvegicus: nutrition (cadmium given in drinking water compromises protein digestion and absorption of nutrients particularly in the proximal region of small intestine) [Eriyamremu 2005]
Names used in Rattus norvegicus: nonspecific dipeptidase [Iiizumi 2007]; tissue carnosinase (previously named) [Iiizumi 2007]

Protein in Bifidobacterium longum: studied in [Seo 2007]
Substrates and products in Bifidobacterium longum: Ala-Ala + H2O -> Ala + Ala (62.5% activity compared to Ala-Gln) [Seo 2007]; Ala-Gln + H2O -> Ala + Gln (100% activity) [Seo 2007]; Ala-Gly + H2O -> Ala + Gly (68.9% activity compared to Ala-Gln) [Seo 2007]; Ala-Leu + H2O -> Ala + Leu (14.0% activity compared to Ala-Gln) [Seo 2007]; Ala-Phe + H2O -> Ala + Phe (14.0% activity compared to Ala-Gln) [Seo 2007]; Arg-Phe + H2O -> Arg + Phe (6.3% activity compared to Ala-Gln) [Seo 2007]; Asp-Phe + H2O -> Asp + Phe (4.9% activity compared to Ala-Gln) [Seo 2007]; Leu-Leu + H2O -> Leu + Leu (71% activity compared to Ala-Gln) [Seo 2007]; Leu-Phe + H2O -> Leu + Phe (12.5% activity compared to Ala-Gln) [Seo 2007]; Leu-Trp + H2O -> Leu + Trp (10.2% activity compared to Ala-Gln) [Seo 2007]; low activity toward dipeptides containing aromatic amino acids except for Phe-Gly, does not hydrolyze Leu-Asp, Phe-Phe, or N- or C-terminus-blocked dipeptides (N-carbobenzyloxy-Phe-Gly, N-carbobenzyloxy-Ala-Leu, or Leu-Leu-amide), does not hydrolyze tri-, tetra-, or pentapeptides or p-nitroanilide derivatives of dipeptides and peptides [Seo 2007]; Phe-Ala + H2O -> Phe + Ala (6.7% activity compared to Ala-Gln) [Seo 2007]; Phe-Gly + H2O -> Phe + Gly (74.1% activity compared to Ala-Gln) [Seo 2007]; Tyr-Leu + H2O -> Tyr + Leu (9.5% activity compared to Ala-Gln) [Seo 2007]; Tyr-Phe + H2O -> Tyr + Phe (3.8% activity compared to Ala-Gln) [Seo 2007]
Specific activity in Bifidobacterium longum: 0.71 units/mg from cell extract, 77.2 units/mg after 109fold purification, one unit is defined as that required to increase the absorbance by one unit per minute [Seo 2007]
Molecular weight in Bifidobacterium longum: 49000 Da (native enzyme, SDS-PAGE) [Seo 2007]
pH optimum in Bifidobacterium longum: 8 [Seo 2007]
pH range in Bifidobacterium longum: 7-9 [Seo 2007]
Temperature optimum in Bifidobacterium longum: 50 °C [Seo 2007]
Temperature range in Bifidobacterium longum: 40-60 °C [Seo 2007]
pH stability in Bifidobacterium longum: 4-10 (very low activity (less than about 10%) is observed below pH 5.5, at pH 10.0 the activity is about 50% of the maximum, the enzyme is stable for 30 min over the pH range 4.0 to 8.0) [Seo 2007]
Thermal stability in Bifidobacterium longum: 20-70 °C (the enzyme shows about 30% and 50% of the maximum activity at 20°C and 70°C, respectively, stable at temperatures up to 70°C, but the activity decreased rapidly above 80°C) [Seo 2007]
Cloning in Bifidobacterium longum: expressed in Escherichia coli [Seo 2007]
Purification in Bifidobacterium longum: recombinant enzyme is purified by nickel-chelating affinity chromatography, wild type enzyme is purified by ammonium sulfate precipitation, DEAE-cellulose column chromatography, and Q-Sepharose column chromatography [Seo 2007]
Names used in Bifidobacterium longum: dipeptidase (capable of hydrolyzing a range of dipeptides but not tri- and tetrapeptides, p-nitroanilide derivatives of amino acids, or N- or C-terminus-blocked dipeptides) [Seo 2007]; PepD [Seo 2007]

Protein in Mus musculus: membrane-bound dipeptidase-1, membrane-bound dipeptidase-2, membrane-bound dipeptidase-3 [Habib 2003]; with selective genetic inactivation of the dicarboxypeptidase activity of testis angiotensin-converting enzyme [Fuchs 2005]
Substrates and products in Mus musculus: beta-lactam + H2O -> ? [Habib 2003]; L-cystinyl-bis-Gly + H2O -> L-Cys + Gly-Gly [Habib 2003]; L-cystinyl-bis-glycine + H2O -> ? (membrane-bound dipeptidase-2 cleaves leukotriene D4 but not cystinyl-bis-glycine while membrane-bound dipeptidase-3 cleaves cystinyl-bis-glycine but not LTD4) [Habib 2003]; leukotriene D4 + H2O -> ? (membrane-bound dipeptidase-2 cleaves leukotriene D4 but not cystinyl-bis-glycine while membrane-bound dipeptidase-3 cleaves cystinyl-bis-glycine but not LTD4) [Habib 2003]
KM in Mus musculus: 0.005 mM for leukotriene D4 (membrane-bound dipeptidase-2) [Habib 2003]; 0.01 mM for leukotriene D4 (membrane-bound dipeptidase-1) [Habib 2003]; 0.111 mM for beta-lactam (membrane-bound dipeptidase-1) [Habib 2003]; 0.45 mM for L-cystinyl-bis-Gly (membrane-bound dipeptidase-1) [Habib 2003]; 2.5 mM for L-cystinyl-bis-Gly (membrane-bound dipeptidase-3) [Habib 2003]
Localisation in Mus musculus: membrane (membrane-bound dipeptidase-1, membrane-bound dipeptidase-2, membrane-bound dipeptidase-3) [Habib 2003]
Source tissue in Mus musculus: heart (high expression of membrane-bound dipeptidase-1 and membrane-bound dipeptidase-2, expression of membrane-bound dipeptidase-3 is not detectable) [Habib 2003]; kidney (high expression of membrane-bound dipeptidase-1, expression of membrane-bound dipeptidase-2 and membrane-bound dipeptidase-3 is not detectable) [Habib 2003]; liver (expression of membrane-bound dipeptidase-3 is not detectable, weak expression of membrane-bound dipeptidase-1 and membrane-bound dipeptidase-2) [Habib 2003]; lung (high expression of membrane-bound dipeptidase-1 and membrane-bound dipeptidase-2, expression of membrane-bound dipeptidase-3 is not detectable) [Habib 2003]; no expression of membrane-bound dipeptidase-1, -3 and -3 in brain [Habib 2003]; skeletal muscle (expression of membrane-bound dipeptidase-3 is not detectable, weak expression of membrane-bound dipeptidase-1 and membrane-bound dipeptidase-2) [Habib 2003]; spleen (expression of membrane-bound dipeptidase-1 and membrane-bound dipeptidase-3 is not detectable, weak activity of membrane-bound dipeptidase-2) [Habib 2003]; testis (membrane-bound dipeptidase-3 is detected only in testis, membrane-bound dipeptidase-1 and membrane-bound dipeptidase-2 is expressed at high levels) [Habib 2003]; testis (selective genetic inactivation of the dicarboxypeptidase activity of testis angiotensin-converting enzyme) [Fuchs 2005]
Post-translational modification in Mus musculus: glycoprotein (membrane-bound dipeptidase-2 and membrane-bound dipeptidase-3 are membrane-bound through a glycosylphosphatidyl-inositol linkage) [Habib 2003]
Variants in Mus musculus: H413K/H417K (catalytic activity reduced to background levels. Animals carrying the mutant enzyme generate 1 embryo from 22 plugged females compared to 153 embryos from 19 females in wild-type. There is no difference in sperm count, morphology or motility after capacitation in mutant animals. While sperm from wild-type males readily binds to the zona pellucida of unfertilized eggs, sperm from homozygous mutant males shows background levels of binding) [Fuchs 2005]
Cloning in Mus musculus: expression of membrane-bound dipeptidase-2 and membrane-bound dipeptidase-3 in COS cells [Habib 2003]
Application in Mus musculus: medicine (dicarboxypeptidase activity of testis angiotensin-converting enzyme is required for fertility. Animals carrying mutant enzyme without catalytic activity generate 1 embryo from 22 plugged females compared to 153 embryos from 19 females in wild-type) [Fuchs 2005]

Protein in Raphanus sativus: studied in [Kumada 2007]
Substrates and products in Raphanus sativus: gamma-L-glutamyl-L-cysteine + H2O -> ? [Kumada 2007]; L-cysteinylglycine + H2O -> ? [Kumada 2007]; does not hydrolyze gamma-L-glutamyl-p-nitroanilide [Kumada 2007]
Metals and ions in Raphanus sativus: Co2+ (addition of Co2+ restores activity after partially inhibition with EDTA) [Kumada 2007]; Mn2+ (addition of Mn2+ restores activity partially after inhibition EDTA) [Kumada 2007]; Zn2+ (addition of Zn2+ restores activity after partially inhibition with EDTA) [Kumada 2007]
Inhibitors (-) in Raphanus sativus: EDTA (87% inhibition at 1 mM) [Kumada 2007]; N-ethylmaleimide (22% inhibition at 1 mM) [Kumada 2007]; Phenylmethylsulfonylfluoride (41% inhibition at 1 mM) [Kumada 2007]
KM in Raphanus sativus: 1.51 mM for L-cysteinylglycine [Kumada 2007]
Specific activity in Raphanus sativus: 0.44 µmol/min/mg (purified enzyme) [Kumada 2007]
Source tissue in Raphanus sativus: cotyledon [Kumada 2007]
Subunits in Raphanus sativus: homohexamer (6 * 55000, SDS-PAGE) [Kumada 2007]; homohexamer (6 * 53333, gel filtration) [Kumada 2007]
Molecular weight in Raphanus sativus: 53333 Da (6 * 53333, gel filtration) [Kumada 2007]; 55000 Da (6 * 55000, SDS-PAGE) [Kumada 2007]; 320000 Da (gel filtration) [Kumada 2007]; 330000 Da (SDS-PAGE) [Kumada 2007]
Storage in Raphanus sativus: -20°C, 10% (v/v) glycerol, few days, activity is greatly diminished [Kumada 2007]; -80°C, 10% (v/v) glycerol, few days, activity is greatly diminished [Kumada 2007]; 4°C, 10% (v/v) glycerol, few days, remains stable [Kumada 2007]
Purification in Raphanus sativus: Sephadex G-25 gel filtration, Toyopearl Butyl-650M column chromatography, Toyopearl DEAE-650M column chromatography, and Sephacryl S-200 gel filtration [Kumada 2007]

Protein in Geobacillus stearothermophilus: studied in [Cho 1997]
Metals and ions in Geobacillus stearothermophilus: Cd2+ (activates) [Cho 1997]; Co2+ (activates,substitution of Co2+ for Zn2+ considerably lowers the thermostability of the enzyme without affecting the overall conformation of the protein) [Cho 1997]; Mn2+ (activates) [Cho 1997]; Mn2+ (the Mn-reconstituted enzyme has nearly twice the activity of the original Zn-enzyme, substitution of Mn2+ for Zn2+ considerably loweres the thermostability of the enzyme without affecting the overall conformation of the protein) [Cho 1997]; Zinc (the metalloenzyme contains 1 gatom of zinc per mol of subunit, the prosthetic Zn plays dual roles in conformational stability and catalysis of the thermostable dipeptidase) [Cho 1997]
Inhibitors (-) in Geobacillus stearothermophilus: Ba2+ [Cho 1997]; Ca2+ [Cho 1997]; Cu2+ [Cho 1997]; Hg2+ [Cho 1997]; Mg2+ [Cho 1997]; Zn2+ (slight) [Cho 1997]
Thermal stability in Geobacillus stearothermophilus: substitution of Co2+ or Mn2+ for Zn2+ considerably lowers the thermostability of the enzyme without affecting the overall conformation of the protein [Cho 1997]; 70 °C (30 min, about 15% loss of activity of the native enzyme, about 55% of the activity of the Co2+-reconstituted enzyme, about 75% loss of activity of the Mn2+-reconstituted enzyme) [Cho 1997]
Stability in Geobacillus stearothermophilus: substitution of Co2+ or Mn2+ for Zn2+ considerably lowers the thermostability of the enzyme without affecting the overall conformation of the protein [Cho 1997]

Protein in Canis lupus familiaris / Pan troglodytes: studied in [Kropp 1982]
Substrates and products in Canis lupus familiaris / Pan troglodytes: N-acylated carbapenems + H2O -> ? [Kropp 1982]; N-formimidoyl thienamycin derivative MK0787 + H2O -> ? (hydrolysis of the beta-lactam ring) [Kropp 1982]; nonbasic N-acylated thienamycin + H2O -> ? [Kropp 1982]; thienamycin + H2O -> ? (hydrolysis of the beta-lactam ring) [Kropp 1982]
Inhibitors (-) in Canis lupus familiaris / Pan troglodytes: EDTA [Kropp 1982]
Localisation in Canis lupus familiaris / Pan troglodytes: membrane [Kropp 1982]
Source tissue in Canis lupus familiaris / Pan troglodytes: kidney [Kropp 1982]

Protein in Bifidobacterium longum BORI: studied in [Seo 2007]
Substrates and products in Bifidobacterium longum BORI: Ala-Ala + H2O -> Ala + Ala (62.5% activity compared to Ala-Gln) [Seo 2007]; Ala-Gly + H2O -> Ala + Gly (68.9% activity compared to Ala-Gln) [Seo 2007]; Ala-Phe + H2O -> Ala + Phe (14.0% activity compared to Ala-Gln) [Seo 2007]; low activity toward dipeptides containing aromatic amino acids except for Phe-Gly, does not hydrolyze Leu-Asp, Phe-Phe, or N- or C-terminus-blocked dipeptides (N-carbobenzyloxy-Phe-Gly, N-carbobenzyloxy-Ala-Leu, or Leu-Leu-amide), does not hydrolyze tri-, tetra-, or pentapeptides or p-nitroanilide derivatives of dipeptides and peptides [Seo 2007]; Phe-Gly + H2O -> Phe + Gly (74.1% activity compared to Ala-Gln) [Seo 2007]

Protein in Fructilactobacillus sanfranciscensis: strain DSM20451 [De Angelis 2007]
Substrates and products in Fructilactobacillus sanfranciscensis: Leu-Leu + H2O -> Leu + Leu [De Angelis 2007]
Names used in Fructilactobacillus sanfranciscensis: EC 3.4.13.11 (formerly) [De Angelis 2007]; PepV [De Angelis 2007]

Protein in Furfurilactobacillus rossiae: strains DSM 15814T, CD76, CR20, CF51, CI35, and CM17 [Di Cagno 2007]
Substrates and products in Furfurilactobacillus rossiae: Leu-Leu + H2O -> Leu + Leu [Di Cagno 2007]
Names used in Furfurilactobacillus rossiae: EC 3.4.13.11 (formerly) [Di Cagno 2007]; PepV [Di Cagno 2007]

Protein in Fructilactobacillus sanfranciscensis DSM 20451: strain DSM20451 [De Angelis 2007]
Substrates and products in Fructilactobacillus sanfranciscensis DSM 20451: Leu-Leu + H2O -> Leu + Leu [De Angelis 2007]

References:
[Kozak 1982] Kozak, E.M.; Tate, S.S. Glutathione-degrading enzymes of microvillus membranes (1982), J. Biol. Chem., 257, 6322-6327.
[Kropp 1982] Kropp, H.; Sundelof, J.G.; Hajdu, R.; Kahan, F.M. Metabolism of thienamycin and related carbapenem antibiotics by the renal dipeptidase, dehydropeptidase (1982), Antimicrob. Agents Chemother., 22, 62-70.
[Adachi 1992] Adachi, H.; Ishida, N.; Tsujimoto, M. Primary structure of rat renal dipeptidase and expression of its mRNA in rat tissues and COS-1 cells (1992), Biochim. Biophys. Acta, 1132, 311-314.
[McIntyre 1982] McIntyre, T.; Curthoys, N.P. Renal catabolism of glutathione. Characterization of a particulate rat renal dipeptidase that catalyzes the hydrolysis of cysteinylglycine (1982), J. Biol. Chem., 257, 11915-11921.
[Cho 1997] Cho, H.Y.; Tanizawa, K.; Soda, K. Role of divalent metal ions on activity and stability of thermostable dipeptidase from Bacillus stearothermophilus (1997), Biosci. Biotechnol. Biochem., 61, 1688-1692.
[Habib 2003] Habib, G.M.; Shi, Z.Z.; Cuevas, A.A.; Lieberman, M.W. Identification of two additional members of the membrane-bound dipeptidase family (2003), FASEB J., 17, 1313-1315.
[Eriyamremu 2005] Eriyamremu, G.E.; Asagba, S.O.; Onyeneke, E.C.; Adaikpoh, M.A. Changes in carboxypeptidase A, dipeptidase and Na+/K+ ATPase activities in the intestine of rats orally exposed to different doses of cadmium (2005), Biometals, 18, 1-6.
[Fuchs 2005] Fuchs, S.; Frenzel, K.; Hubert, C.; Lyng, R.; Muller, L.; Michaud, A.; Xiao, H.D.; Adams, J.W.; Capecchi, M.R.; Corvol, P.; Shur, B.D.; Bernstein, K.E. Male fertility is dependent on dipeptidase activity of testis ACE (2005), Nat. Med., 11, 1140-1142.
[Seo 2007] Seo, J.M.; Ji, G.E.; Cho, S.H.; Park, M.S.; Lee, H.J. Characterization of a Bifidobacterium longum BORI dipeptidase belonging to the U34 family (2007), Appl. Environ. Microbiol., 73, 5598-5606.
[Iiizumi 2007] Iiizumi, G.; Sadoya, Y.; Hino, S.; Shibuya, N.; Kawabata, H. Proteomic characterization of the site-dependent functional difference in the rat small intestine (2007), Biochim. Biophys. Acta, 1774, 1289-1298.
[Kumada 2007] Kumada, H.O.; Koizumi, Y.; Sekiya, J. Purification and characterization of dipeptidase hydrolyzing L-cysteinylglycine from radish cotyledon (2007), Biosci. Biotechnol. Biochem., 71, 3102-3104.
[De Angelis 2007] De Angelis, M.; Di Cagno, R.; Gallo, G.; Curci, M.; Siragusa, S.; Crecchio, C.; Parente, E.; Gobbetti, M. Molecular and functional characterization of Lactobacillus sanfranciscensis strains isolated from sourdoughs (2007), Int. J. Food Microbiol., 114, 69-82.
[Di Cagno 2007] Di Cagno, R.; De Angelis, M.; Gallo, G.; Settanni, L.; Berloco, M.G.; Siragusa, S.; Parente, E.; Corsetti, A.; Gobbetti, M. Genotypic and phenotypic diversity of Lactobacillus rossii strains isolated from sourdough (2007), J. Appl. Microbiol., 103, 821-835.